AMP biosynthesis via salvage pathway in Campylobacter curvus (strain 525.92)

Class: Purine metabolism

Sub-pathway: AMP from ADP
Step 1 of 1: Adenylate kinase, gene adk (Ccur92_05940), UniProt A7GXF6, EC 2.7.4.3
  AMP + ATP = 2 ADP [RHEA:12973]
  Location: Cytoplasm
  Evidence for the pathway: by sequence model

Sub-pathway: AMP from adenine
Step 1 of 1: Adenine phosphoribosyltransferase, gene apt (Ccur92_06300), UniProt A7GXJ2, EC 2.4.2.7
  AMP + diphosphate = 5-phospho-alpha-D-ribose 1-diphosphate + adenine [RHEA:16609]
  Location: Cytoplasm
  Function: Catalyzes a salvage reaction resulting in the formation of AMP, that is energically less costly than de novo synthesis.
  Evidence for the pathway: by sequence model
